beta-Gal-13-beta-GalNac-R (cpd36915) in ModelSEED biochemistry

formula C14H24NO11R, charge 0; SMILES *O[C@@H]1O[C@H](CO)[C@H](O)[C@H](O[C@@H]2O[C@H](CO)[C@H](O)[C@H](O)[C@H]2O)[C@H]1NC(C)=O

Synonyms: a beta-D-galactosyl-(1->3)-N-acetyl-beta-D-galactosaminyl derivative; a type 4 histo-blood group antigen precursor disaccharide; beta-D-galactosyl-(1,3)-N-acetyl-beta-D-galactosamine-R; betaGal-(1->3)-betaGalNac-R

MetaCyc beta-Gal-13-beta-GalNac-R; ChEBI 136588

Consumed in:
- GDP-beta-L-fucose + beta-Gal-13-beta-GalNac-R <=> GDP + H+ + Type-4-H-Antigen (rxn43242)
- CMP-N-acetylneuraminate + beta-Gal-13-beta-GalNac-R <=> CMP + H+ + alpha-N-Acetylneuraminyl-2,3-beta-D-galactosyl-1,3-N-acetyl-D- galactosaminyl-R (rxn53308)